Organism: Mus musculus
Source: CORUM
Cell line: MEF cells
Purification: affinity chromatography technologies
Reference: PMID 16260599

Subunits (2):
- Map2k5 (mitogen-activated protein kinase kinase 5): Dual specificity mitogen-activated protein kinase kinase 5 
- Mapk7 (mitogen-activated protein kinase 7): Mitogen-activated protein kinase 7

Complex: ERK5-MEK5 complex
Functions: regulation of ERK5 cascade
